# KAT2A (lysine acetyltransferase 2A)

Organism: Homo sapiens
Source: OmniPath curated transcription factor targets

Targets, with the resources that list them (47):
- ACTB (actin beta): ENCODE-proximal
- ANKRD30BL (ankyrin repeat domain 30B like): ENCODE-proximal
- ATPSCKMT (ATP synthase c subunit lysine N-methyltransferase): ENCODE-proximal
- C12orf57 (chromosome 12 open reading frame 57): ENCODE-proximal
- CCT5 (chaperonin containing TCP1 subunit 5): ENCODE-proximal
- DHX32 (DEAH-box helicase 32 (putative)): ENCODE-proximal
- FANK1 (fibronectin type III and ankyrin repeat domains 1): ENCODE-proximal
- FLOT1 (flotillin 1): ENCODE-proximal
- FOS (Fos proto-oncogene, AP-1 transcription factor subunit): ENCODE-proximal
- H1-2 (H1.2 linker histone, cluster member): ENCODE-proximal
- H1-3 (H1.3 linker histone, cluster member): ENCODE-proximal
- H1-4 (H1.4 linker histone, cluster member): ENCODE-proximal
- H1-5 (H1.5 linker histone, cluster member): ENCODE-proximal
- H2AC12 (H2A clustered histone 12): ENCODE-proximal
- H2AC14 (H2A clustered histone 14): ENCODE-proximal
- H2AC17 (H2A clustered histone 17): ENCODE-proximal
- H2AC20 (H2A clustered histone 20): ENCODE-proximal
- H2AC21 (H2A clustered histone 21): ENCODE-proximal
- H2AC7 (H2A clustered histone 7): ENCODE-proximal
- H2AC8 (H2A clustered histone 8): ENCODE-proximal
- H2BC11 (H2B clustered histone 11): ENCODE-proximal
- H2BC13 (H2B clustered histone 13): ENCODE-proximal
- H2BC14 (H2B clustered histone 14): ENCODE-proximal
- H2BC17 (H2B clustered histone 17): ENCODE-proximal
- H2BC21 (H2B clustered histone 21): ENCODE-proximal
- H2BC5 (H2B clustered histone 5): ENCODE-proximal
- H2BC6 (H2B clustered histone 6): ENCODE-proximal
- H3C3 (H3 clustered histone 3): ENCODE-proximal
- H4C9 (H4 clustered histone 9): ENCODE-proximal
- ID1 (inhibitor of DNA binding 1): ENCODE-proximal
- IER2 (immediate early response 2): ENCODE-proximal
- IER3 (immediate early response 3): ENCODE-proximal
- JUNB (JunB proto-oncogene, AP-1 transcription factor subunit): ENCODE-proximal
- KAT6A (lysine acetyltransferase 6A): ENCODE-proximal
- MTRNR2L1 (MT-RNR2 like 1 (pseudogene)): ENCODE-proximal
- NR4A1 (nuclear receptor subfamily 4 group A member 1): ENCODE-proximal
- PDE4DIP (phosphodiesterase 4D interacting protein): ENCODE-proximal
- PMF1 (polyamine modulated factor 1): ENCODE-proximal
- RPL37 (ribosomal protein L37): ENCODE-proximal
- SEC22B (SEC22 homolog B, vesicle trafficking protein): ENCODE-proximal
- SGK1 (serum/glucocorticoid regulated kinase 1): ENCODE-proximal
- STX10 (syntaxin 10): ENCODE-proximal
- STX5 (syntaxin 5): ENCODE-proximal
- TM4SF1 (transmembrane 4 L six family member 1): ENCODE-proximal
- WDR74 (WD repeat domain 74): ENCODE-proximal
- ZNF595 (zinc finger protein 595): ENCODE-proximal
- ZNF718 (zinc finger protein 718): ENCODE-proximal
